Hyperekplexia and epilepsy
KEGG disease H02353
Also called: Early infantile epileptic encephalopathy-8
Category: Nervous system disease

Hyperekplexia and epilepsy is also known as early infantile epileptic encephalopathy 8 (EIEE8). It is an X-linked mental retardation and sensory hyperarousal, caused by mutations in ARHGEF9. Collybistin, encoded by ARHGEF9, is a RhoGEF family protein and highly expressed in the developing and adult brain.

[Genes]
* ARHGEF9 (Cdc42 guanine nucleotide exchange factor 9)

[Parent group]
* Early infantile epileptic encephalopathy
* Symptomatic generalized epilepsies
* Hyperekplexia

[Classification]
* Human diseases in ICD-11 classification > 20 Developmental anomalies > LD90  Conditions with disorders of intellectual development as a relevant clinical feature

[Cross-references]
* ICD-11: LD90.Y
* MeSH: C564474
* OMIM: 300607

[References]
* Shimojima K et al. Loss-of-function mutation of collybistin is responsible for X-linked mental retardation associated with epilepsy. J Hum Genet 56:561-5 (2011) doi:10.1038/jhg.2011.58
* Marco EJ et al. ARHGEF9 disruption in a female patient is associated with X linked mental retardation and sensory hyperarousal. J Med Genet 45:100-5 (2008) doi:10.1136/jmg.2007.052324
